KCNIP4: pathway-derived functional interactions
Reactome functional interaction network. Organism: Homo sapiens.

- KCNIP4 is functionally linked, without direction, to [same complex] KCND1, KCND2, KCND3.